Curated chemical-gene interactions, Comparative Toxicogenomics Database
Organism: organism not stated

Interactions in context:
- the compound binds to and results in decreased activity of DRD3 protein (PMID 7824548)

Compound: UH 232 (MeSH C045971)
